Lipoprotein biosynthesis (signal peptide cleavage) in Vibrio campbellii (strain ATCC BAA-1116)

Class: Protein modification

Member: Lipoprotein signal peptidase, gene lspA (VIBHAR_00981), UniProt A7MTD7, EC 3.4.23.36
  Release of signal peptides from bacterial membrane prolipoproteins. Hydrolyzes -Xaa-Yaa-Zaa-|-(S,diacylglyceryl)Cys-, in which Xaa is hydrophobic (preferably Leu), and Yaa (Ala or Ser) and Zaa (Gly or Ala) have small, neutral side chains.
  Location: Cell inner membrane; Multi-pass membrane protein
  Evidence for the pathway: by sequence model
